RPS8 (ribosomal protein S8)
Signalling relations curated in SPIKE. Organism: Homo sapiens.

Member of: 40S ribosomal complex (complex); Ribosomal proteins (family)
Interacts with: NDRG1 (Y2H) [PMID 17145710]; NFKB1 (IP) [PMID 14743216]; STAU1 (Y2H) [PMID 17145710]; MAP3K1 (Y2H) [PMID 14743216, 17145710]; ACTB (Y2H) [PMID 17145710]; NFKB2 (Y2H) [PMID 14743216, 17145710]; C1QBP (IP) [PMID 16713569]; GRB2 (Y2H) [PMID 17145710]; TBK1 (Y2H) [PMID 14743216, 17145710]; MAP3K14 (Y2H) [PMID 14743216, 17145710]; CSNK2B (IP) [PMID 16713569]